Relations of Homo sapiens BCL11B in PhosphoSitePlus, through Pathway Commons

BCL11B has its phosphorylation controlled by PRKCA [PMID 27161321].